Category: PPP phosphatase
Organism: Homo sapiens
Source: UniProt family, family

Members (13):
1. PPEF1, PPEF2, PPP1CA, PPP1CB, PPP1CC, PPP2CA, PPP2CB, PPP3CA, PPP3CB, PPP3CC, PPP4C, PPP5C, PPP6C